Operon: ydfG
Organism: Escherichia coli K-12 MG1655
Source: RegulonDB 14.5
Location: 1627517-1628263, forward strand
Promoter sequences: the transcription start is the capital letter

Genes in order:
1. ydfG (b1539): 3-hydroxy acid dehydrogenase YdfG

Transcription units:
- ydfG, from promoter ydfGp, start -26 from ydfG, sequence gagtgcaatcttgcaatccagtattacccgctcttaagcatcccgtgctatgttattgacAcacaaaagcgttgaggaaca. Weak evidence.
